De novo synthesis of CoA is a highly conserved pathway that consists of 5 enzymatic steps: pathothenic acid phosphorylation, cysteine conjugation, decarboxylation, conjugation to an adenosyl group and phosphorylation
Mitochondrial dysfunction and defects in lipid homeostasis as therapeutic targets in neurodegeneration with brain iron accumulation. Kerri J. Kinghorn, et al. Rare Dis. 2016;4(1):e1128616. PMC4838319, F2

De novo synthesis of CoA is a highly conserved pathway that consists of 5 enzymatic steps: pathothenic acid phosphorylation, cysteine conjugation, decarboxylation, conjugation to an adenosyl group and phosphorylation. In mammals the first step is catalyzed by PANK2 and is the rate-limiting step, while the last 2 steps are catalyzed by CoASY and involve 2 enzyme activities: PPAT (4′-phosphopantetheine adenylyltransferase) and DPCK (dephospho-CoA kinase).

Candidate Homo sapiens genes, from OCR of the figure and alias matching: PPCS, PPCDC, PPAT
